Ubqln5 (MGI:MGI:1918230)
Organism: Mus musculus
Type: Gene Ontology causal activity model

Other statements:
- Ubqln5 (located in mitochondrion (part of brain)) [PMID 14651853]
- Ubqln5 (located in mitochondrion (part of heart)) [PMID 14651853]
- Ubqln5 (located in mitochondrion (part of liver)) [PMID 14651853]
- Ubqln5 (located in mitochondrion (part of metanephros)) [PMID 14651853]